Non-phosphorylative Entner-Doudoroff pathway, gluconate/galactonate => glycerate
KEGG module M00309
Class: Pathway module > Carbohydrate and lipid metabolism > Central carbohydrate metabolism

Reaction steps
Step 1: D-Gluconic acid => 2-Dehydro-3-deoxy-D-gluconate. D-Gluconic acid <=> 2-Dehydro-3-deoxy-D-gluconate + H2O (R01538, EC 4.2.1.140, 4.2.1.39); catalysed by gluconate/galactonate dehydratase (gnaD, K05308).
Step 2: 2-Dehydro-3-deoxy-D-gluconate => D-Glyceraldehyde + Pyruvate. 2-Dehydro-3-deoxy-D-gluconate <=> D-Glyceraldehyde + Pyruvate (R08570, EC 4.1.2.51, 4.1.2.55); catalysed by 2-dehydro-3-deoxy-phosphogluconate/2-dehydro-3-deoxy-6-phosphogalactonate aldolase (kdpgA, K11395), 2-dehydro-3-deoxy-D-gluconate aldolase (kdgA, K18127).
Step 3: New starting compound: D-Galactonate => 2-Dehydro-3-deoxy-D-galactonate. D-Galactonate <=> 2-Dehydro-3-deoxy-D-galactonate + H2O (R03033, EC 4.2.1.140, 4.2.1.6); catalysed by gluconate/galactonate dehydratase (gnaD, K05308).
Step 4: 2-Dehydro-3-deoxy-D-galactonate => D-Glyceraldehyde + Pyruvate. 2-Dehydro-3-deoxy-D-galactonate <=> Pyruvate + D-Glyceraldehyde (R10616, EC 4.1.2.51, 4.1.2.55); catalysed by 2-dehydro-3-deoxy-phosphogluconate/2-dehydro-3-deoxy-6-phosphogalactonate aldolase (kdpgA, K11395), 2-dehydro-3-deoxy-D-gluconate aldolase (kdgA, K18127).
Step 5: D-Glyceraldehyde => D-Glycerate. D-Glyceraldehyde + H2O + Acceptor <=> D-Glycerate + Reduced acceptor (R10324, EC 1.2.99.8); catalysed by glyceraldehyde dehydrogenase large subunit (cutA, K18020), glyceraldehyde dehydrogenase medium subunit (cutB, K18021), glyceraldehyde dehydrogenase small subunit (cutC, K18022). Alternatively: D-Glyceraldehyde + NADP+ + H2O <=> D-Glycerate + NADPH + H+ (R10615, EC 1.2.1.89); catalysed by D-glyceraldehyde dehydrogenase (NADP+) (gadh, K18128). Alternatively: D-Glyceraldehyde + H2O + Oxidized ferredoxin <=> D-Glycerate + H+ + Reduced ferredoxin (R08571, EC 1.2.7.5); catalysed by aldehyde:ferredoxin oxidoreductase (aor, K03738).

Required orthologs, block by block
Step 1: gluconate/galactonate dehydratase (gnaD, K05308)
Step 2: 2-dehydro-3-deoxy-phosphogluconate/2-dehydro-3-deoxy-6-phosphogalactonate aldolase (kdpgA, K11395) or 2-dehydro-3-deoxy-D-gluconate aldolase (kdgA, K18127)
Step 3: [complex of glyceraldehyde dehydrogenase large subunit (cutA, K18020) + glyceraldehyde dehydrogenase medium subunit (cutB, K18021) + glyceraldehyde dehydrogenase small subunit (cutC, K18022)] or D-glyceraldehyde dehydrogenase (NADP+) (gadh, K18128) or aldehyde:ferredoxin oxidoreductase (aor, K03738)

Logical definition
K05308 (K11395,K18127) (K18020+K18021+K18022,K18128,K03738)

Pathways
Pentose phosphate pathway (map00030)
Galactose metabolism (map00052)
Metabolic pathways (map01100)
Microbial metabolism in diverse environments (map01120)
Carbon metabolism (map01200)

Comment
Organism group: archaea

References
Ahmed H et al. The semi-phosphorylative Entner-Doudoroff pathway in hyperthermophilic archaea: a re-evaluation. Biochem J 390:529-40 (2005) doi:10.1042/BJ20041711
Reher M et al. The nonphosphorylative Entner-Doudoroff pathway in the thermoacidophilic euryarchaeon Picrophilus torridus involves a novel 2-keto-3-deoxygluconate- specific aldolase. J Bacteriol 192:964-74 (2010) doi:10.1128/JB.01281-09
